Gene cluster studied by experiment.
Organism: Zobellia galactanivorans
Genome: FP476056.1, 4920036-4924412
Loci: ZOBELLIA_4201-ZOBELLIA_4203
Evidence: microarray
PMID: 28983288

Genes in order:

ZOBELLIA_4201, 1-1749 (+): Glycosyde hydrolase, family GH9
ZOBELLIA_4202, 2183-2533 (+): Hypothetical membrane protein
ZOBELLIA_4203 (agaA), 2758-4377 (-): CAZyme, GH16_16

The entry described above is agarose degradation locus of Zobellia galactanivorans (PUL0317).